TAC1: innate immunity interactions
Curated in InnateDB. Organism: Homo sapiens.

SNX1 interacts with TAC1 (physical association). pull down, PMID 15452121
TAC1 interacts with GPRASP1 (physical association). pull down, PMID 15452121